Compound: Dimepiperate
KEGG compound C14571
Also called: S-1-Methyl-1-phenylethyl piperidine 1-carbothioate

## Properties
  Formula: C15H21NOS
  Exact mass: 263.1344
  Mol weight: 263.3983

## Classification
  Pesticides > Pesticides > Herbicides > Thiocarbamate herbicides

## Cross-references
  CAS: 61432-55-1
  PubChem: 17395571
  ChEBI: 34713
  NIKKAJI: J120.453J
